Slbp (MGI:MGI:108402)
GO-CAM causal activity model. Organism: Mus musculus.

Annotated activities:
- Slbp has mRNA binding [PMID 15358832]
Other statements:
- Slbp (located in cytoplasm) [PMID 15358832]
- Slbp (located in nucleus) [PMID 15358832]
- Slbp (part of ribonucleoprotein complex) [PMID 15358832]